Compound: Piperazine
KEGG compound C07973
Also called: Diethylenediamine

Properties
Formula: C4H10N2
Exact mass: 86.0844
Mol weight: 86.14

Comment
Same as: D00807

Cross-references
CAS: 110-85-0
PubChem: 10174
ChEBI: 28568
PDB-CCD: PZE[PDBj]
J-GLOBAL: J1.981J
